EC 5.3.99.7: styrene-oxide isomerase (BRENDA)
Reaction: styrene oxide = phenylacetaldehyde
Class: Isomerases > Intramolecular oxidoreductases > Other intramolecular oxidoreductases
Synonyms: isomerase, styrene oxide, SOI, SOOI, StyC, styrene oxide isomerase
MetaCyc pathways: styrene degradation

Protein:
- aerobic bacterium (strain S5), Xanthobacter sp., Xanthobacter sp. 124X, Pseudomonas putida, Pseudomonas putida CA-3, Corynebacterium sp. AC-5, Corynebacterium sp., Pseudomonas sp., Pseudomonas sp. SK3, Pseudomonas putida SN1, Pseudomonas putida S12, Rhodococcus opacus, Rhodococcus opacus 1CP, no activity in Rhodococcus sp. ST-10 [Hartmans 1990, Hartmans 1989, O'Connor 1996, Itoh 1996, O'Connor 1995, Itoh 1997, Han 2006, Miyamoto 2007, Oelschlaegel 2012, Toda 2012]
- strain AC-5 and strain ST-5. Strain ST-10 does not have a styrene oxide isoemrase and metabolized styrene oxide by an unknown enzymatic reaction; Corynebacterium sp. [Itoh 1996]
- A0A076JZU4; Rhodococcus opacus, Rhodococcus opacus 1CP [Oelschlaegel 2017]
- A0A076K0M9; Sphingopyxis fribergensis, Sphingopyxis fribergensis Kp5.2 [Oelschlaegel 2017]
- G3XEX7 (gene styC, strain ST-5 has a gene cluster containing four open reading frames which encode styrene degradation enzymes); Rhodococcus sp., Rhodococcus sp. ST-5 [Toda 2012]
- styC (O06836); Pseudomonas fluorescens, Pseudomonas fluorescens ST [Oelschlaegel 2017]

Natural substrates and products:
- styrene oxide + H2O -> phenylacetaldehyde; Corynebacterium sp., Corynebacterium sp. AC-5 [Itoh 1996]
- styrene oxide + H2O -> phenylacetaldehyde (enzyme is involved in the pathway of styrene degradation); aerobic bacterium (strain S5), Pseudomonas putida, Pseudomonas putida CA-3 [Hartmans 1990, O'Connor 1996]
- styrene oxide + H2O -> phenylacetaldehyde (styrene, styrene oxide, and phenylacetaldehyde induce the enzymes involved in the degradation of styrene to phenylacetic acid, glucose has no effect); Pseudomonas putida, Pseudomonas putida CA-3 [O'Connor 1995]
- styrene oxide + H2O => phenylacetaldehyde (key enzyme of styrene and styrene oxide metabolism); Corynebacterium sp., Corynebacterium sp. AC-5 [Itoh 1997]
- styrene oxide -> phenylacetaldehyde; Rhodococcus opacus, Rhodococcus opacus 1CP, Rhodococcus sp., Rhodococcus sp. ST-5, Pseudomonas fluorescens, Sphingopyxis fribergensis, Pseudomonas fluorescens ST, Sphingopyxis fribergensis Kp5.2 [Oelschlaegel 2012, Toda 2012, Oelschlaegel 2017]

Substrates and products:
- the enzyme shows the ability to convert a spectrum of substituted styrene oxides; Rhodococcus opacus, Rhodococcus opacus 1CP [Oelschlaegel 2012]
- (R)-styrene oxide -> phenylacetaldehyde (45% of activity compared to (S)-styrene oxide and (R,S)-styrene oxide); Rhodococcus opacus, Rhodococcus opacus 1CP [Oelschlaegel 2012]
- (R,S)-3-chlorostyrene oxide -> 3-chlorophenylacetaldehyde; Rhodococcus opacus, Rhodococcus opacus 1CP [Oelschlaegel 2012]
- (R,S)-4-bromostyrene oxide -> 4-bromophenylacetaldehyde (low activity); Rhodococcus opacus, Rhodococcus opacus 1CP [Oelschlaegel 2012]
- (R,S)-4-chlorostyrene oxide -> 4-chlorophenylacetaldehyde (low activity); Rhodococcus opacus [Oelschlaegel 2012]
- (R,S)-4-fluorostyrene oxide -> 4-fluorophenylacetaldehyde; Rhodococcus opacus [Oelschlaegel 2012]
- (R,S)-4-methylstyrene oxide -> 4-methylphenylacetaldehyde; Rhodococcus opacus [Oelschlaegel 2012]
- (R,S)-styrene oxide -> phenylacetaldehyde (best substrate); Rhodococcus opacus [Oelschlaegel 2012]
- (S)-styrene oxide -> phenylacetaldehyde (best substrate); Rhodococcus opacus [Oelschlaegel 2012]
- 1a,2,3,7b-tetrahydronaphtho[1,2-b]oxirene -> 3,4-dihydronaphthalen-2(1H)-one (0.5% of the activity with 2-phenyloxirane); Pseudomonas putida, Pseudomonas putida S12 [Miyamoto 2007]
- 2-(4-chlorophenyl)oxirane -> (4-chlorophenyl)acetaldehyde (3.7% of the activity with 2-phenyloxirane); Pseudomonas putida, Pseudomonas putida S12 [Miyamoto 2007]
- 2-(4-methylphenyl)oxirane -> (4-methylphenyl)acetaldehyde (113% of the activity with 2-phenyloxirane); Pseudomonas putida, Pseudomonas putida S12 [Miyamoto 2007]
- 2-ethyl-2-phenyloxirane -> 2-phenylbutanal (7.6% of the activity with 2-phenyloxirane); Pseudomonas putida, Pseudomonas putida S12 [Miyamoto 2007]
- 2-methyl-2-phenyloxirane -> hydratropaldehyde (15% of the activity with 2-phenyloxirane); Pseudomonas putida, Pseudomonas putida S12 [Miyamoto 2007]
- 2-phenyloxirane -> phenylacetaldehyde; Pseudomonas putida [Miyamoto 2007]
- 6,6a-dihydro-1aH-indeno[1,2-b]oxirene -> 1,3-dihydro-2H-inden-2-one (45% of the activity with 2-phenyloxirane); Pseudomonas putida [Miyamoto 2007]
- styrene oxide + H2O -> phenylacetaldehyde; aerobic bacterium (strain S5), Pseudomonas putida, Pseudomonas putida CA-3 [Hartmans 1990, O'Connor 1996, O'Connor 1995]
- styrene oxide + H2O -> phenylacetaldehyde (compared with the (R)-isomer, the relative activity of the enzyme towards (R)-styrene oxide is 51% of that for the (S)-isomer); Corynebacterium sp., Corynebacterium sp. AC-5 [Itoh 1997]
- styrene oxide + H2O <=> phenylacetaldehyde (equilibrium constant favors phenylacetaldehyde formation); Xanthobacter sp., Xanthobacter sp. 124X [Hartmans 1989]

Metals and ions:
- non-metal enzyme; Corynebacterium sp. [Itoh 1997]

Inhibitors (-):
- AgNO3 (0.1 mM, 29% inhibition); Corynebacterium sp. [Itoh 1997]
- dithiothreitol (1 mM, 22% inhibition); Corynebacterium sp. [Itoh 1997]
- HgCl2 (1 mM, 80% inhibition); Corynebacterium sp. [Itoh 1997]
- hydrazine (1 mM, 82% inhibition); Corynebacterium sp. [Itoh 1997]
- hydroxylammonium chloride (1 mM, 77% inhibition); Corynebacterium sp. [Itoh 1997]
- iodoacetate (1 mM, 80% inhibition); Corynebacterium sp. [Itoh 1997]
- KCN (1 mM, 32% inhibition); Corynebacterium sp. [Itoh 1997]
- PCMB (1 mM, 24% inhibition); Corynebacterium sp. [Itoh 1997]
- phenylacetaldehyde (irreversible product inhibition, half-life of 15 min determined at a phenylacetaldehyde concentration of about 55 mM); Rhodococcus opacus [Oelschlaegel 2012]
- Tris hydrochloride; Xanthobacter sp. [Hartmans 1989]

KM:
- 0.077 mM for styrene oxide (pH 7.0, 25°C); Corynebacterium sp. [Itoh 1997]

Specific activity:
- 150 µmol/min/mg (after 2fold purification, at pH 7.2 and 37°C); Rhodococcus opacus [Oelschlaegel 2017]
- 32.2 µmol/min/mg (crude cell extract, at pH 7.2 and 37°C); Sphingopyxis fribergensis [Oelschlaegel 2017]
- 4.1 µmol/min/mg (crude cell extract, at pH 7.2 and 37°C); Pseudomonas fluorescens [Oelschlaegel 2017]
- 42.1 µmol/min/mg (partially purified enzyme, pH 7.2, 22°C); Rhodococcus opacus [Oelschlaegel 2012]
- 5.12 µmol/min/mg (styrene-grown cell extract, pH 7.2, 22°C); Rhodococcus opacus [Oelschlaegel 2012]
- 58.7 µmol/min/mg; Corynebacterium sp. [Itoh 1997]
- 6.035 µmol/min/mg; Xanthobacter sp. [Hartmans 1989]
- 75.9 µmol/min/mg (crude cell extract, at pH 7.2 and 37°C); Rhodococcus opacus [Oelschlaegel 2017]
- 89.7 µmol/min/mg (after 2.8fold purification, at pH 7.2 and 37°C); Sphingopyxis fribergensis [Oelschlaegel 2017]
- 9.79 µmol/min/mg (after 2.4fold purification, at pH 7.2 and 37°C); Pseudomonas fluorescens [Oelschlaegel 2017]
- 91.7 µmol/min/mg (partially purified enzyme, pH 7.2, 65°C); Rhodococcus opacus [Oelschlaegel 2012]

Function:
- in strain ST-10, which lacks a styrene oxide isomerase, styrene oxide is converted to phenylacetaldehyde by spontaneous chemical reaction. The strain accumulates styrene oxide as a metabolic intermediate. The produced phenylacetaldehyde is converted to phenylacetic acid in strain ST-10 as well as in strain ST-5; Rhodococcus sp. [Toda 2012]
- metabolism (the enzyme is involved in the styrene degradation pathway, overview); Rhodococcus sp. [Toda 2012]
- metabolism (the enzyme is part of the upper pathway of styrene degradation via side chain oxygenation); Rhodococcus opacus [Oelschlaegel 2012]

Expression:
- up-regulated (the enzyme is strongly induced by styrene, to a lesser extent by styrene oxide and phenylacetaldehyde, no induction by phenylacetic acid or glucose); Rhodococcus opacus [Oelschlaegel 2012]

Localisation:
- not membrane-bound, probably bound to the cell wall; Corynebacterium sp. [Itoh 1997]
- membrane (integral membrane protein); Rhodococcus opacus [Oelschlaegel 2012]

Source tissue:
- cell culture (cells grown in a styrene gas atmosphere); Corynebacterium sp. [Itoh 1997]

Variants:
- enzyme disruption mutant is unable to grow on styrene or styrene oxide and accumulates enantiopure (S)-styrene when incubated with styrene. Upon growth on citrate as carbon source, mutant strain exhibits a high whole-cell activity of styrene oxide formation; Pseudomonas putida [Han 2006]

pH optimum:
- 5-7.5; Corynebacterium sp. [Itoh 1997]
- 6-8; Xanthobacter sp. [Hartmans 1989]
- 7; Rhodococcus opacus [Oelschlaegel 2012]

pH range:
- wide pH tolerance; Rhodococcus opacus [Oelschlaegel 2012]
- 5-10 (pH 5.0-7.5: maximal activity, pH 10.0: about 50% of maximal activity); Corynebacterium sp. [Itoh 1997]

Temperature optimum:
- 40 °C; Corynebacterium sp. [Itoh 1997]
- 65 °C; Rhodococcus opacus [Oelschlaegel 2012]

Temperature range:
- 20-70 °C (activity range, wide temperature tolerance, profile overview); Rhodococcus opacus [Oelschlaegel 2012]

pH stability:
- 10 (25°C, 1 h, 10% loss of activity); Corynebacterium sp. [Itoh 1997]
- 6 (25°C, 1 h, unstable below); Corynebacterium sp. [Itoh 1997]
- 7 (partially purified native enzyme, 30 min, most stable at); Rhodococcus opacus [Oelschlaegel 2012]
- 7-8 (25°C, 1 h); Corynebacterium sp. [Itoh 1997]

Thermal stability:
- 30-40 °C (partially purified native enzyme, 30 min, most stable at); Rhodococcus opacus [Oelschlaegel 2012]
- 40 °C (pH 7.0, 1 h, stable); Corynebacterium sp. [Itoh 1997]
- 50 °C (pH 7.0, 1 h, 10% loss of activity); Corynebacterium sp. [Itoh 1997]
- 55 °C (pH 7.0, 1 h, 50% loss of activity); Corynebacterium sp. [Itoh 1997]
- 60 °C (pH 7.0, 1 h, 80% loss of activity); Corynebacterium sp. [Itoh 1997]
- 65 °C (partially purified native enzyme, 30 min, inactivation); Rhodococcus opacus [Oelschlaegel 2012]

Storage:
- 4°C, 50 mM potassium phosphate buffer, pH 7.0, 30% loss of activity after 2 weeks; Xanthobacter sp. [Hartmans 1989]

Cloning:
- expressed in Escherichia coli BL21(DE3) cells; Pseudomonas fluorescens, Rhodococcus opacus, Sphingopyxis fribergensis [Oelschlaegel 2017]
- gene styC, DNA and amino acid sequence determination and analysis, genetic organization, expression in Escherichia coli; Rhodococcus sp. [Toda 2012]

Purification:
- native enzyme partially from styrene-grown cells by membrane preparation and solubilization; Rhodococcus opacus [Oelschlaegel 2012]
- partial; Xanthobacter sp. [Hartmans 1989]
- partial purification; Pseudomonas fluorescens, Rhodococcus opacus, Sphingopyxis fribergensis [Oelschlaegel 2017]

Application:
- synthesis (enzyme disruption mutant is unable to grow on styrene or styrene oxide and accumulates enantiopure (S)-styrene when incubated with styrene. Upon growth on citrate as carbon source, mutant strain exhibits a high whole-cell activity of styrene oxide formation. In a 3 l bioreactor experiment, mutant can accumulate 150 mM (S)-styrene oxide at an enantiomerixc excess above 98% in 13 h); Pseudomonas putida [Han 2006]
- synthesis (the highly stereospecific enzyme can be used in a biotransformation system producing (R)-styrene oxide); Corynebacterium sp. [Itoh 1997]

Names used:
- SOI; Pseudomonas fluorescens, Rhodococcus opacus, Sphingopyxis fribergensis [Oelschlaegel 2017]
- SOOI; Rhodococcus opacus [Oelschlaegel 2012]
- StyC; Pseudomonas putida, Pseudomonas fluorescens, Rhodococcus opacus, Sphingopyxis fribergensis [Han 2006, Oelschlaegel 2017]
- styrene oxide isomerase; Rhodococcus opacus, Rhodococcus sp., Pseudomonas fluorescens, Sphingopyxis fribergensis [Oelschlaegel 2012, Toda 2012, Oelschlaegel 2017]

References:
[Hartmans 1990] Hartmans, S.; van der Werf, M.J.; de Bont, J.A.M. Bacterial degradation of styrene involving a novel flavin adenine dinucleotide-dependent styrene monooxygenase (1990), Appl. Environ. Microbiol., 56, 1347-1351.
[Hartmans 1989] Hartmans, S.; Smits, J.P.; van der Werf, M.J.; Volkering, F.; de Bont, J.A.M. Metabolism of styrene oxide and 2-phenylethanol in the styrene-degrading Xanthobacter strain 124X (1989), Appl. Environ. Microbiol., 55, 2850-2855.
[O'Connor 1996] O'Connor, K.; Duetz, W.; Wind, B.; Dobson, A.D.W. The effect of nutrient limitation on styrene metabolism in Pseudomonas putida CA-3 (1996), Appl. Environ. Microbiol., 62, 3594-3599.
[Itoh 1996] Itoh, N.; Yoshida, K.; Okada, K. Isolation and identification of styrene-degrading Corynebacterium strains, and their styrene metabolism (1996), Biosci. Biotechnol. Biochem., 60, 1826-1830.
[O'Connor 1995] O'Connor, K.; Buckley, C.M.; Hartmans, S.; Dobson, A.D.W. Possible regulatory role for nonaromatic carbon sources in styrene degradation by Pseudomonas putida CA-3 (1995), Appl. Environ. Microbiol., 61, 544-548.
[Itoh 1997] Itoh, N.; Hayashi, K.; Okada, K.; Ito, T.; Mizuguchi, N. Characterization of Styrene Oxide Isomerase, a Key Enzyme of Styrene and Styrene Oxide Metabolism in Corynehacterium sp. (1997), Biosci. Biotechnol. Biochem., 61, 2058-2062.
[Han 2006] Han, J.H.; Park, M.S.; Bae, J.W.; Lee, E.Y.; Yoon, Y.J.; Lee, S.; Park, S. Production of (S)-styrene oxide using styrene oxide isomerase negative mutant of Pseudomonas putida SN1 (2006), Enzyme Microb. Technol., 39, 1264-1269.
[Miyamoto 2007] Miyamoto, K.; Okuro, K.; Ohta, H. Substrate specificity and reaction mechanism of recombinant styrene oxide isomerase from Pseudomonas putida S12 (2007), Tetrahedron Lett., 48, 3255-3257.
[Oelschlaegel 2012] Oelschlaegel, M.; Groening, J.A.; Tischler, D.; Kaschabek, S.R.; Schloemann, M. Styrene oxide isomerase of Rhodococcus opacus 1CP, a highly stable and considerably active enzyme (2012), Appl. Environ. Microbiol., 78, 4330-4337.
[Toda 2012] Toda, H.; Itoh, N. Isolation and characterization of styrene metabolism genes from styrene-assimilating soil bacteria Rhodococcus sp. ST-5 and ST-10 (2012), J. Biosci. Bioeng., 113, 12-19.
[Oelschlaegel 2017] Oelschlaegel, M.; Richter, L.; Stuhr, A.; Hofmann, S.; Schloemann, M. Heterologous production of different styrene oxide isomerases for the highly efficient synthesis of phenylacetaldehyde (2017), J. Biotechnol., 252, 43-49 .